EC 1.14.13.246: 4beta-methylsterol monooxygenase

Class: Oxidoreductases (EC 1.-.-.-) > Acting on paired donors, with incorporation or reduction of molecular oxygen. The oxygen incorporated need not be derived from O2 (EC 1.14.-.-) > With NADH or NADPH as one donor, and incorporation of one atom of oxygen (EC 1.14.13.-)
Reaction catalysed:
- a 3beta-hydroxy-4,4-dimethylsteroid + 3 NADH + 3 O2 + 2 H(+) = a 3beta-hydroxy-4alpha-methylsteroid-4beta-carboxylate + 3 NAD(+) + 4 H2O
Rhea reactions: a 3beta-hydroxy-4,4-dimethylsteroid + 3 NADH + 3 O2 + 2 H(+) = a 3beta-hydroxy-4alpha-methylsteroid-4beta-carboxylate + 3 NAD(+) + 4 H2O (RHEA:60048); 4,4-dimethyl-5alpha-cholesta-8,24-dien-3beta-ol + 3 NADH + 3 O2 + 2 H(+) = 4beta-carboxy-4alpha-methyl-5alpha-cholesta-8,24-dien-3beta-ol + 3 NAD(+) + 4 H2O (RHEA:60068)
Comments:
- Contains a Rieske [2Fe-2S] iron-sulfur cluster.
- This bacterial enzyme (SdmA) participates in the biosynthesis of bacterial sterols.
- Together with SdmB it forms an enzyme system that removes one methyl group from the C-4 position of 4,4-dimethylated steroid molecules.
- SdmA catalyzes three successive oxidations of the C-4beta methyl group, turning it into a carboxylate group; the second enzyme, SdmB, is a bifunctional enzyme that catalyzes two different activities.
- As EC 1.1.1.417 it catalyzes an oxidative decarboxylation that results in reduction of the 3beta-hydroxy group at the C-3 carbon to an oxo group.
- As EC 1.1.1.270 it reduces the 3-oxo group back to a 3beta-hydroxyl.
- Unlike the animal/fungal enzyme EC 1.14.18.9 and the plant enzymes EC 1.14.18.10 and EC 1.14.18.11, this enzyme acts preferentially on the 4beta-methyl group.
- Since no epimerization of the remaining C-4alpha methyl group occurs, the enzyme can only remove one methyl group, leaving a 4alpha-monomethylated product.
Cofactors recorded on its proteins: [2Fe-2S] cluster (1)
Pathways recorded on its proteins:
- Steroid biosynthesis; sterol biosynthesis (1)

Swiss-Prot proteins (1 in 1 organisms):
- Methylococcus capsulatus (strain ATCC 33009 / NCIMB 11132 / Bath): sdmA (Q60A55)
